EC 2.1.1.18: polysaccharide O-methyltransferase (BRENDA)
Reaction: S-adenosyl-L-methionine + a (1->4)-alpha-D-glucooligosaccharide = S-adenosyl-L-homocysteine + an oligosaccharide containing 6-methyl-D-glucose units
Class: Transferases > Transferring one-carbon groups > Methyltransferases
Synonyms: acylpolysaccharide 6-methyltransferase, methyltransferase, acylpolysacharide 6-O, methyltransferase, polysaccharide, polysaccharide methyltransferase

Protein:
- Mycolicibacterium phlei [Ferguson 1970, Grellert 1972]

Natural substrates and products:
- S-adenosyl-L-methionine + 1,4-alpha-D-glucooligosaccharide -> S-adenosyl-L-homocysteine + oligosaccharide containing 6-methyl-D-glucose units (the enzyme is involved in biosynthesis of lipopolysaccharide); Mycolicibacterium phlei [Ferguson 1970]
- S-adenosyl-L-methionine + 1,4-alpha-D-glucooligosaccharide -> S-adenosyl-L-homocysteine + oligosaccharide containing 6-methyl-D-glucose units (the enzyme may function in the biosynthesis of the 10 alpha(1-4)-linked 6-O-methyl-D-glucose residues of mycobacterial polysaccharide); Mycolicibacterium phlei [Grellert 1972]

Substrates and products:
- S-adenosyl-L-methionine + 1,4-alpha-D-glucooligosaccharide -> S-adenosyl-L-homocysteine + oligosaccharide containing 6-methyl-D-glucose units; Mycolicibacterium phlei [Grellert 1972]
- S-adenosyl-L-methionine + 1,4-alpha-D-glucooligosaccharide -> S-adenosyl-L-homocysteine + oligosaccharide containing 6-methyl-D-glucose units (D-glucooligosaccharides with alpha-(1-4)-linkages prepared by partial acetolysis of amylose); Mycolicibacterium phlei [Ferguson 1970]

Metals and ions:
- Mg2+ (maximal activation at 7 mM); Mycolicibacterium phlei [Ferguson 1970]

Activators (+):
- NH4+ (activates); Mycolicibacterium phlei [Ferguson 1970]

KM:
- 0.1 mM for S-adenosyl-L-methionine; Mycolicibacterium phlei [Ferguson 1970]

Localisation:
- soluble; Mycolicibacterium phlei [Ferguson 1970]

pH optimum:
- 7; Mycolicibacterium phlei [Ferguson 1970]

References:
[Ferguson 1970] Ferguson, J.A.; Ballou, C.E. Biosynthesis of a mycobacterial lipopolysaccharide. Properties of the polysaccharide methyltransferase (1970), J. Biol. Chem., 245, 4213-4223.
[Grellert 1972] Grellert, E.; Ballou, C.E. Biosynthesis of a mycobacterial lipopolysaccharide. Evidence for an acylpolysaccharide methyltransferase (1972), J. Biol. Chem., 247, 3236-3241.